triazacyclononane
Homo sapiens, Comparative Toxicogenomics Database, MeSH C482777

Interactions in context:
- [triazacyclononane analog co-treated with Copper] binds to ALB protein (PMID 21429825)
- [triazacyclononane analog co-treated with Copper] binds to KLRB1 protein (PMID 21429825)
- [triazacyclononane analog co-treated with Copper] binds to TF protein (PMID 21429825)
